Caption: Proposed scheme of for phenylpropanoids and podophyllotoxin biosynthesis in P. hexandrum. A scheme combining annotation by BLASTX, KAAS-KEGG mapping and domain search for phenylpropanoid pathway transcripts and transcripts with domains that may be part of podophyllotoxin biosynthetic pathway from transcripts generated by Newbler default and optimized parameter assembly. PAL-Phenyl alanine ammonia lyase, β-GLUC, Beta glucosidase; C4H, cinnamate 4-hydroxylase; HCT, Hydroxy cinnamoyl transferase; 4CL, 4-coumarate ligase; CCR, cinnamoyl CoA reductase; CAD, Cinnamoyl alcohol dehydrogenase; POD, Peroxidase; SAD, Sinapyl alcohol dehydrogenase; SDR, Secoisolariciresinol dehydrogenase like; PCBER, phenylcoumaran benzylic ether reductase like; AdoMeT, MTase-Adenosyl Methionine dependent methyl transferase like; ISOPREN-C2-like, Isoprene-C2-like reductase; URO-D-CIMS-like, Uroporphyrinogen decarboxylase methyl transferase.
Paper: De novo transcriptome analysis using 454 pyrosequencing of the Himalayan Mayapple, Podophyllum hexandrum. Dipto Bhattacharyya, et al. BMC Genomics. 2013;14:748-748. PMC3840631, F4
Pathway figure: Proposed scheme of for phenylpropanoids and podophyllotoxin biosynthesis in P
